6-O-cis-keto-mycolyl-beta-D-mannopyranosyl-1-phosphoheptaprenol (cpd26564) in ModelSEED biochemistry

formula C127H234O12P, charge -1, mass 1982.0; SMILES CCCCCCCCCCCCCCCCCCCCCCCCC(C(=O)OC[C@H]1O[C@H](OP(=O)([O-])OC/C=C(\C)CC/C=C(\C)CC/C=C(\C)CC/C=C(\C)CC/C=C(\C)CC/C=C(\C)CCC=C(C)C)[C@@H](O)[C@@H](O)[C@@H]1O)[C@H](O)CCCCCCCCCCCCCCCCCCCC1CC1CCCCCCCCCCCCCCCCC(=O)C(C)CCCCCCCCCCCCCCCCCC; InChIKey FTCCDGNTXYYXNP-RPCFBLFISA-M

MetaCyc CPD1G-107

Formed in:
- C86-cis-keto-mycolate-pks13 + D-mannopyranosyl-1-phosphoheptaprenol <=> 6-O-cis-keto-mycolyl-beta-D-mannopyranosyl-1-phosphoheptaprenol + Polyketide-ACP-Proteins (rxn26611)
- C86-cis-keto-mycolate-pks13 + D-mannopyranosyl-1-phosphoheptaprenol <=> H+ + RH + 6-O-cis-keto-mycolyl-beta-D-mannopyranosyl-1-phosphoheptaprenol (rxn48382)
Consumed in:
- Trehalose 6-phosphate + 6-O-cis-keto-mycolyl-beta-D-mannopyranosyl-1-phosphoheptaprenol <=> D-mannopyranosyl-1-phosphoheptaprenol + 6-O-cis-keto-mycolyl-trehalose-6-phosphate (rxn26702)